Organism: Escherichia coli O9:H4 (strain HS)

Sub-pathway: pyridoxine 5'-phosphate from D-erythrose 4-phosphate
Step 1 of 5: D-erythrose-4-phosphate dehydrogenase, gene epd (EcHS_A3085), UniProt A8A467, EC 1.2.1.72
  D-erythrose 4-phosphate + NAD(+) + H2O = 4-phospho-D-erythronate + NADH + 2 H(+) [RHEA:12056]
  Location: Cytoplasm
  Function: Catalyzes the NAD-dependent conversion of D-erythrose 4-phosphate to 4-phosphoerythronate.
  Evidence for the pathway: by sequence model
Step 2 of 5: Erythronate-4-phosphate dehydrogenase, gene pdxB (EcHS_A2471), UniProt A8A2I9, EC 1.1.1.290
  4-phospho-D-erythronate + NAD(+) = (R)-3-hydroxy-2-oxo-4-phosphooxybutanoate + NADH + H(+) [RHEA:18829]
  Location: Cytoplasm
  Evidence for the pathway: by sequence model
Step 3 of 5: Phosphoserine aminotransferase, gene serC (EcHS_A1013), UniProt A7ZYL0, EC 2.6.1.52
  O-phospho-L-serine + 2-oxoglutarate = 3-phosphooxypyruvate + L-glutamate [RHEA:14329]
  4-(phosphooxy)-L-threonine + 2-oxoglutarate = (R)-3-hydroxy-2-oxo-4-phosphooxybutanoate + L-glutamate [RHEA:16573]
  Cofactors: pyridoxal 5'-phosphate
  Location: Cytoplasm
  Evidence for the pathway: by sequence model
Step 4 of 5: 4-hydroxythreonine-4-phosphate dehydrogenase, gene pdxA (EcHS_A0058), UniProt A7ZW04, EC 1.1.1.262
  4-(phosphooxy)-L-threonine + NAD(+) = 3-amino-2-oxopropyl phosphate + CO2 + NADH [RHEA:32275]
  Cofactors: Zn(2+), Mg(2+), Co(2+)
  Location: Cytoplasm
  Evidence for the pathway: by sequence model

Pathway: pyridoxine 5'-phosphate biosynthesis (cofactor biosynthesis) in Escherichia coli O9:H4 (strain HS).
